# LMO7 (LIM domain 7)

Organism: Homo sapiens
Source: PhosphoSitePlus regulatory sites

Modified sites with a known effect (2):
- S417 phosphorylation: KWKDRRKsYTSDLQK | domain DUF4757 | function: molecular association, regulation; phosphorylation | process: carcinogenesis, inhibited; cell growth, inhibited; transcription, induced; signaling pathway regulation | protein binding: STING (induced) | note: binding to STING induces STING-TBK1 binding and TBK1 autophosphorylation, regulates STING?IFN-? pathway | PMID 33767426
- S863 phosphorylation: LKNLKRRsQFFEQGS | function: molecular association, regulation; phosphorylation | process: carcinogenesis, inhibited; cell growth, inhibited; transcription, induced; signaling pathway regulation | protein binding: STING (induced) | note: binding to STING induces STING-TBK1 binding and TBK1 autophosphorylation, regulates STING?IFN-? pathway | PMID 33767426

Protein type: Adaptor/scaffold
UniProt: Q8WWI1-3
